# S0-S2a:C1a-*:C1b+C1b-C1b+C1b (part 2 of 2)
KEGG reaction class RC00003 (atom-type changes at the reaction centre, the different atoms and the matched atoms)

[Reactions]
- S-Adenosyl-L-methionine + Tricin <=> S-Adenosyl-L-homocysteine + 3',4',5'-O-Trimethyltricetin (R09678)
- 3 S-Adenosyl-L-methionine + Tricetin <=> 3 S-Adenosyl-L-homocysteine + 3',4',5'-O-Trimethyltricetin (R09679)
- Demethylmenaquinol + S-Adenosyl-L-methionine <=> Menaquinol + S-Adenosyl-L-homocysteine (R09736)
- S-Adenosyl-L-methionine + 2-Methoxy-6-all-trans-polyprenyl-1,4-benzoquinol <=> S-Adenosyl-L-homocysteine + 5-Methoxy-2-methyl-3-(all-trans-polyprenyl)benzene-1,4-diol (R09737)
- S-Adenosyl-L-methionine + Naringenin <=> S-Adenosyl-L-homocysteine + Sakuranetin (R09791)
- S-Adenosyl-L-methionine + 4'-Hydroxyflavanone <=> S-Adenosyl-L-homocysteine + 4'-Methoxyflavanone (R09792)
- dTDP-3-amino-3,6-dideoxy-alpha-D-galactopyranose + 2 S-Adenosyl-L-methionine <=> dTDP-3-dimethylamino-3,6-dideoxy-alpha-D-galactopyranose + 2 S-Adenosyl-L-homocysteine (R09821)
- Mycinamicin VI + S-Adenosyl-L-methionine <=> Mycinamicin III + S-Adenosyl-L-homocysteine (R09822)
- Mycinamicin III + S-Adenosyl-L-methionine <=> Mycinamicin IV + S-Adenosyl-L-homocysteine (R09823)
- S-Adenosyl-L-methionine + N-Demethylansamitocin P-3 <=> S-Adenosyl-L-homocysteine + Ansamitocin P-3 (R09856)
- S-Adenosyl-L-methionine + Resveratrol <=> S-Adenosyl-L-homocysteine + 3-Methoxy-4',5-dihydroxy-trans-stilbene (R09870)
- S-Adenosyl-L-methionine + 3-Methoxy-4',5-dihydroxy-trans-stilbene <=> S-Adenosyl-L-homocysteine + Pterostilbene (R09871)
- 2 S-Adenosyl-L-methionine + Resveratrol <=> 2 S-Adenosyl-L-homocysteine + Pterostilbene (R09872)
- S-Adenosyl-L-methionine + 5-Guanidino-2-oxopentanoate <=> S-Adenosyl-L-homocysteine + (3R)-5-Guanidino-3-methyl-2-oxopentanoate (R09939)
- S-Adenosyl-L-methionine + Geranyl diphosphate <=> S-Adenosyl-L-homocysteine + (E)-2-Methylgeranyl diphosphate (R09940)
- 2 S-Adenosyl-L-methionine + Glycine <=> 2 S-Adenosyl-L-homocysteine + N,N-Dimethylglycine (R10060)
- 2 S-Adenosyl-L-methionine + Sarcosine <=> 2 S-Adenosyl-L-homocysteine + Betaine (R10061)
- 3 S-Adenosyl-L-methionine + Glycine <=> 3 S-Adenosyl-L-homocysteine + Betaine (R10062)
- 4-(3-Methylbut-2-enyl)-L-tryptophan + S-Adenosyl-L-methionine <=> 4-Dimethylallyl-L-abrine + S-Adenosyl-L-homocysteine (R10166)
- S-Adenosyl-L-methionine + Squalene <=> S-Adenosyl-L-homocysteine + 3-Methyl-1,2-didehydro-2,3-dihydrosqualene (R10167)
- S-Adenosyl-L-methionine + 3-Methyl-1,2-didehydro-2,3-dihydrosqualene <=> S-Adenosyl-L-homocysteine + 3,22-Dimethyl-1,2,23,24-tetradehydro-2,3,22,23-tetrahydrosqualene (R10168)
- 2 S-Adenosyl-L-methionine + Squalene <=> 2 S-Adenosyl-L-homocysteine + 3,22-Dimethyl-1,2,23,24-tetradehydro-2,3,22,23-tetrahydrosqualene (R10169)
- S-Adenosyl-L-methionine + C30 Botryococcene <=> S-Adenosyl-L-homocysteine + 3-Methyl-1,2-didehydro-2,3-dihydrobotryococcene (R10195)
- S-Adenosyl-L-methionine + 3-Methyl-1,2-didehydro-2,3-dihydrobotryococcene <=> S-Adenosyl-L-homocysteine + 3,20-Dimethyl-1,2,21,22-tetradehydro-2,3,20,21-tetrahydrobotryococcene (R10196)
- S-Adenosyl-L-methionine + C30 Botryococcene <=> S-Adenosyl-L-homocysteine + 20-Methyl-21,22-didehydro-20,21-dihydrobotryococcene (R10197)
- S-Adenosyl-L-methionine + 20-Methyl-21,22-didehydro-20,21-dihydrobotryococcene <=> S-Adenosyl-L-homocysteine + 3,20-Dimethyl-1,2,21,22-tetradehydro-2,3,20,21-tetrahydrobotryococcene (R10198)
- 2 S-Adenosyl-L-methionine + C30 Botryococcene <=> 2 S-Adenosyl-L-homocysteine + 3,20-Dimethyl-1,2,21,22-tetradehydro-2,3,20,21-tetrahydrobotryococcene (R10199)
- Eugenol + S-Adenosyl-L-methionine <=> Methyleugenol + S-Adenosyl-L-homocysteine (R10250)
- Chavicol + S-Adenosyl-L-methionine <=> Estragole + S-Adenosyl-L-homocysteine (R10251)
- Isochavicol + S-Adenosyl-L-methionine <=> Anethole + S-Adenosyl-L-homocysteine (R10252)
- 3 S-Adenosyl-L-methionine + Peptide 2-(3-carboxy-3-aminopropyl)-L-histidine <=> 3 S-Adenosyl-L-homocysteine + Peptide diphthine (R10306)
- S-Adenosyl-L-methionine + Dihydrosterigmatocystin <=> S-Adenosyl-L-homocysteine + Dihydro-O-methylsterigmatocystin (R10307)
- S-Adenosyl-L-methionine + Dihydrodemethylsterigmatocystin <=> S-Adenosyl-L-homocysteine + Dihydrosterigmatocystin (R10403)
- S-Adenosyl-L-methionine <=> S-Adenosyl-L-homocysteine (R10404)
- S-Adenosyl-L-methionine + Phenylpyruvate <=> S-Adenosyl-L-homocysteine + (3S)-2-Oxo-3-phenylbutanoate (R10431)
- S-Adenosyl-L-methionine + Benzoate <=> S-Adenosyl-L-homocysteine + Methyl benzoate (R10447)
- S-Adenosyl-L-methionine + Salicylate <=> S-Adenosyl-L-homocysteine + Methyl salicylate (R10448)
- S-Adenosyl-L-methionine + Gibberellin A9 <=> S-Adenosyl-L-homocysteine + Methyl gibberellin A9 (R10449)
- S-Adenosyl-L-methionine + Gibberellin A4 <=> S-Adenosyl-L-homocysteine + Methyl gibberellin A4 (R10450)
- S-Adenosyl-L-methionine + Anthranilate <=> S-Adenosyl-L-homocysteine + O-Methyl anthranilate (R10451)
- S-Adenosyl-L-methionine + Indole-3-acetate <=> S-Adenosyl-L-homocysteine + Methyl (indol-3-yl)acetate (R10452)
- S-Adenosyl-L-methionine + 8-Demethylnovobiocic acid <=> S-Adenosyl-L-homocysteine + Novobiocic acid (R10454)
- S-Adenosyl-L-methionine + Emodin <=> S-Adenosyl-L-homocysteine + Questin (R10472)
- S-Adenosyl-L-methionine + gamma-Tocotrienol <=> S-Adenosyl-L-homocysteine + alpha-Tocotrienol (R10491)
- S-Adenosyl-L-methionine + delta-Tocotrienol <=> S-Adenosyl-L-homocysteine + beta-Tocotrienol (R10492)
- 2 ATP + S-Adenosyl-L-methionine + Anthranilate + L-Phenylalanine <=> Cyclopeptine + 2 AMP + 2 Diphosphate + S-Adenosyl-L-homocysteine (R10495)
- S-Adenosyl-L-methionine + Adenine in rRNA <=> S-Adenosyl-L-homocysteine + N1-Methyladenine in rRNA (R10497)
- S-Adenosyl-L-methionine + 7-[(3S)-3-Amino-3-carboxypropyl]-4-demethylwyosine in tRNA(Phe) <=> S-Adenosyl-L-homocysteine + 7-[(3S)-(3-Amino-3-carboxypropyl)]wyosine in tRNA(Phe) (R10498)
- S-Adenosyl-L-methionine + L-Histidine <=> S-Adenosyl-L-homocysteine + Nalpha-Methylhistidine (R10523)
- S-Adenosyl-L-methionine + Nalpha-Methylhistidine <=> S-Adenosyl-L-homocysteine + N,N-Dimethylhistidine (R10524)
- 7-[(3S)-(3-Amino-3-carboxypropyl)]wyosine in tRNA(Phe) + S-Adenosyl-L-methionine <=> 7-[(3S)-3-Amino-3-(methoxycarbonyl)propyl]wyosine in tRNA(Phe) + S-Adenosyl-L-homocysteine (R10586)
- 7-[(3S)-3-Amino-3-(methoxycarbonyl)propyl]wyosine in tRNA(Phe) + S-Adenosyl-L-methionine + CO2 <=> Wybutosine in tRNA(Phe) + S-Adenosyl-L-homocysteine (R10587)
- S-Adenosyl-L-methionine + 6-Hydroxytryprostatin B <=> S-Adenosyl-L-homocysteine + Tryprostatin A (R10588)
- (S)-Reticuline + S-Adenosyl-L-methionine <=> (S)-Laudanine + S-Adenosyl-L-homocysteine (R10605)
- (R)-Reticuline + S-Adenosyl-L-methionine <=> (-)-Laudanidine + S-Adenosyl-L-homocysteine (R10606)
- tRNA containing 6-isopentenyladenosine + Sulfur donor + 2 S-Adenosyl-L-methionine <=> 2-Methylthio-N6-dimethylallyladenine in tRNA + S-Adenosyl-L-homocysteine + L-Methionine + 5'-Deoxyadenosine (R10645)
- 2-Thio-N6-dimethylallyladenine in tRNA + S-Adenosyl-L-methionine <=> 2-Methylthio-N6-dimethylallyladenine in tRNA + S-Adenosyl-L-homocysteine (R10647)
- N6-L-Threonylcarbamoyladenine in tRNA + Sulfur donor + 2 S-Adenosyl-L-methionine <=> 2-Methylthio-N6-L-threonylcarbamoyladenine in tRNA + S-Adenosyl-L-homocysteine + L-Methionine + 5'-Deoxyadenosine (R10649)
- 2-Thio-N6-L-threonylcarbamoyladenine in tRNA + S-Adenosyl-L-methionine <=> 2-Methylthio-N6-L-threonylcarbamoyladenine in tRNA + S-Adenosyl-L-homocysteine (R10651)
- [Ribosomal protein uS12]-L-aspartate + Sulfur donor + 2 S-Adenosyl-L-methionine + Reduced acceptor <=> [Ribosomal protein uS12]-3-methylthioaspartate + S-Adenosyl-L-homocysteine + L-Methionine + 5'-Deoxyadenosine + Acceptor (R10652)
- S-Adenosyl-L-methionine + 3-O-Phospho-alpha-D-Man-(1->2)-alpha-D-Man-(1->2)-[alpha-D-Man-(1->3)-alpha-D-Man-(1->3)-alpha-D-Man-(1->2)-alpha-D-Man-(1->2)]n-alpha-D-Man-(1->3)-alpha-D-Man-(1->3)-alpha-D-Man-(1->3)-alpha-D-GlcNAc-diphospho-ditrans,octacis-undecaprenol <=> S-Adenosyl-L-homocysteine + 3-O-Methylphospho-alpha-D-Man-(1->2)-alpha-D-Man-(1->2)-[alpha-D-Man-(1->3)-alpha-D-Man-(1->3)-alpha-D-Man-(1->2)-alpha-D-Man-(1->2)]n-alpha-D-Man-(1->3)-alpha-D-Man-(1->3)-alpha-D-Man-(1->3)-alpha-D-GlcNAc-diphospho-ditrans,octacis-undecaprenol (R10658)
- S-Adenosyl-L-methionine + (+/-)-Pavine <=> S-Adenosyl-L-homocysteine + N-Methylpavine (R10680)
- S-Adenosyl-L-methionine + 2-Methyl-6-solanyl-1,4-benzoquinol <=> S-Adenosyl-L-homocysteine + Plastoquinol-9 (R10709)
- S-Adenosyl-L-methionine + 6-Geranylgeranyl-2-methylbenzene-1,4-diol <=> S-Adenosyl-L-homocysteine + 6-Geranylgeranyl-2,3-dimethylbenzene-1,4-diol (R10710)
- 2 S-Adenosyl-L-methionine + Adenine in rRNA <=> 2 S-Adenosyl-L-homocysteine + N6-Dimethyladenine in rRNA (R10716)
- Protein glutamine + S-Adenosyl-L-methionine <=> Protein N5-methyl-L-glutamine + S-Adenosyl-L-homocysteine (R10806)
- S-Adenosyl-L-methionine + m7G(5')pppRm-mRNA <=> S-Adenosyl-L-homocysteine + 5'-(N7-Methyl 5'-triphosphoguanosine)-(2'-O-methyl-purine-ribonucleotide)-(2'-O-methyl-ribonucleotide)-[mRNA] (R10812)
- S-Adenosyl-L-methionine + 3'-Hydroxyflavone <=> S-Adenosyl-L-homocysteine + 3'-Methoxyflavone (R10824)
- S-Adenosyl-L-methionine + 8-Demethyl-8-alpha-L-rhamnosyltetracenomycin C <=> S-Adenosyl-L-homocysteine + 8-Demethyl-8-(2-O-methyl-alpha-L-rhamnosyl)tetracenomycin C (R10956)
- S-Adenosyl-L-methionine + 8-Demethyl-8-(2-O-methyl-alpha-L-rhamnosyl)tetracenomycin C <=> S-Adenosyl-L-homocysteine + 8-Demethyl-8-(2,3-di-O-methyl-alpha-L-rhamnosyl)tetracenomycin C (R10957)
- S-Adenosyl-L-methionine + 8-Demethyl-8-(2,3-di-O-methyl-alpha-L-rhamnosyl)tetracenomycin C <=> S-Adenosyl-L-homocysteine + 8-Demethyl-8-(2,3,4-tri-O-methyl-alpha-L-rhamnosyl)tetracenomycin C (R10958)
- S-Adenosyl-L-methionine + 8-Demethyl-8-(2,3,4-tri-O-methyl-alpha-L-rhamnosyl)tetracenomycin C <=> S-Adenosyl-L-homocysteine + Elloramycin A (R10959)
- S-Adenosyl-L-methionine + 3-Hydroxy-5-methyl-1-naphthoate <=> S-Adenosyl-L-homocysteine + 3-Methoxy-5-methyl-1-naphthoate (R10962)
- S-Adenosyl-L-methionine + 2,7-Dihydroxy-5-methyl-1-naphthoate <=> S-Adenosyl-L-homocysteine + 2-Hydroxy-7-methoxy-5-methyl-1-naphthoate (R10963)
- S-Adenosyl-L-methionine + L-Tyrosine <=> S-Adenosyl-L-homocysteine + 3-Methyl-L-tyrosine (R10964)
- S-Adenosyl-L-methionine + dTDP-4-oxo-6-deoxy-D-allose <=> S-Adenosyl-L-homocysteine + dTDP-4-oxo-5-C-methyl-L-rhamnose (R11020)
- S-Adenosyl-L-methionine + dTDP-4-oxo-2,6-dideoxy-L-mannose <=> S-Adenosyl-L-homocysteine + dTDP-3-O-methyl-4-oxo-2,6-dideoxy-L-mannose (R11041)
- 2 S-Adenosyl-L-methionine + dTDP-3-amino-2,3,6-trideoxy-4-keto-D-glucose <=> 2 S-Adenosyl-L-homocysteine + dTDP-3-N,N-dimethylamino-2,3,6-trideoxy-4-keto-D-glucose (R11045)
- 4 S-Adenosyl-L-methionine + Peptide 2-(3-carboxy-3-aminopropyl)-L-histidine <=> 4 S-Adenosyl-L-homocysteine + Peptide diphthine methyl ester (R11165)
- S-Adenosyl-L-methionine + 7-Demethylmitomycin A <=> S-Adenosyl-L-homocysteine + Mitomycin A (R11191)
- S-Adenosyl-L-methionine + 7-Demethylmitomycin B <=> S-Adenosyl-L-homocysteine + Mitomycin B (R11192)
- S-Adenosyl-L-methionine + (4E,8E)-Sphinga-4,8-dienine ceramide <=> S-Adenosyl-L-homocysteine + 9-Methyl-(4E,8E)-sphinga-4,8-dienine ceramide (R11193)
- S-Adenosyl-L-methionine + Protein-L-arginine <=> S-Adenosyl-L-homocysteine + Protein N(omega)-methyl-L-arginine (R11216)
- S-Adenosyl-L-methionine + Protein N(omega)-methyl-L-arginine <=> S-Adenosyl-L-homocysteine + Protein N(omega),N(omega)-dimethyl-L-arginine (R11217)
- S-Adenosyl-L-methionine + Protein N(omega)-methyl-L-arginine <=> S-Adenosyl-L-homocysteine + Protein N(omega),N(omega)'-dimethyl-L-arginine (R11218)
- 2 S-Adenosyl-L-methionine + Protein-L-arginine <=> 2 S-Adenosyl-L-homocysteine + Protein N(omega),N(omega)-dimethyl-L-arginine (R11219)
- 2 S-Adenosyl-L-methionine + Protein-L-arginine <=> 2 S-Adenosyl-L-homocysteine + Protein N(omega),N(omega)'-dimethyl-L-arginine (R11220)
- S-Adenosyl-L-methionine + Protein-L-arginine <=> S-Adenosyl-L-homocysteine + Protein N5-methyl-L-arginine (R11221)
- S-Adenosyl-L-methionine + 3''-Amino-3''-deoxygentamicin A2 <=> S-Adenosyl-L-homocysteine + Gentamicin A (R11292)
- S-Adenosyl-L-methionine + 6-Methylsalicylyl-CoA <=> S-Adenosyl-L-homocysteine + 3,6-Dimethylsalicylyl-CoA (R11371)
- S-Adenosyl-L-methionine + Orsellinate-[acp] <=> S-Adenosyl-L-homocysteine + 2-Methoxyorsellinate-[acp] (R11413)
- S-Adenosyl-L-methionine + 3-Hydroxy-5-iodo-2-methoxyorsellinate-[acp] <=> S-Adenosyl-L-homocysteine + 5-Iodo-2,3-dimethoxyorsellinate-[acp] (R11416)
- S-Adenosyl-L-methionine + 4-Amino-anhydrotetracycline <=> S-Adenosyl-L-homocysteine + 4-Methylamino-4-de(dimethylamino)anhydrotetracycline (R11520)
- S-Adenosyl-L-methionine + 4-Methylamino-4-de(dimethylamino)anhydrotetracycline <=> S-Adenosyl-L-homocysteine + Anhydrotetracycline (R11521)
- S-Adenosyl-L-methionine + (S)-Reticuline <=> S-Adenosyl-L-homocysteine + (S)-Tembetarine (R11595)
- 2 S-Adenosyl-L-methionine + 8-Amino-8-demethylriboflavin <=> 2 S-Adenosyl-L-homocysteine + Roseoflavin (R11778)
- S-Adenosyl-L-methionine + 8-Amino-8-demethylriboflavin <=> S-Adenosyl-L-homocysteine + 8-Demethyl-8-(methylamino)riboflavin (R11779)
- S-Adenosyl-L-methionine + 8-Demethyl-8-(methylamino)riboflavin <=> S-Adenosyl-L-homocysteine + Roseoflavin (R11780)
- 3 S-Adenosyl-L-methionine + Ornithine lipid <=> 3 S-Adenosyl-L-homocysteine + N,N,N-Trimethylornithine lipid (R11797)
- S-Adenosyl-L-methionine + Ornithine lipid <=> S-Adenosyl-L-homocysteine + N-Methylornithine lipid (R11798)
- S-Adenosyl-L-methionine + N-Methylornithine lipid <=> S-Adenosyl-L-homocysteine + N,N-Dimethylornithine lipid (R11799)
- S-Adenosyl-L-methionine + N,N-Dimethylornithine lipid <=> S-Adenosyl-L-homocysteine + N,N,N-Trimethylornithine lipid (R11800)
- S-Adenosyl-L-methionine + Adenine in U6 snRNA <=> S-Adenosyl-L-homocysteine + N6-Methyladenine in U6 snRNA (R11953)
- S-Adenosyl-L-methionine + (+)-Kolavelool <=> S-Adenosyl-L-homocysteine + (+)-O-Methylkolavelool (R11954)
- S-Adenosyl-L-methionine + Adenine in mRNA <=> S-Adenosyl-L-homocysteine + N6-Methyladenine in mRNA (R12011)
- 17-O-Acetylnorajmaline + S-Adenosyl-L-methionine <=> 17-O-Acetylajmaline + S-Adenosyl-L-homocysteine (R12138)
- S-Adenosyl-L-methionine + 1,6-Didemethyltoxoflavin <=> S-Adenosyl-L-homocysteine + Reumycin (R12157)
- S-Adenosyl-L-methionine + Reumycin <=> S-Adenosyl-L-homocysteine + Toxoflavine (R12158)
- S-Adenosyl-L-methionine + 3-Demethylubiquinol <=> S-Adenosyl-L-homocysteine + Ubiquinol (R12657)
- 2 S-Adenosyl-L-methionine + Protein-L-arginine + Reduced acceptor <=> S-Adenosyl-L-homocysteine + L-Methionine + 5'-Deoxyadenosine + Protein-(5S)-C-methyl-L-arginine + Acceptor (R12788)
- S-Adenosyl-L-methionine + Cob(I)alamin <=> S-Adenosyl-L-homocysteine + Methylcobalamin (R13182)

[Pathways]
- Cysteine and methionine metabolism (rn00270)
- One carbon pool by folate (rn00670)
- Metabolic pathways (rn01100)
- Biosynthesis of amino acids (rn01230)

[Orthologs]
- nicotinamide N-methyltransferase [EC:2.1.1.1] (K00541)
- guanidinoacetate N-methyltransferase [EC:2.1.1.2] (K00542)
- acetylserotonin O-methyltransferase [EC:2.1.1.4] (K00543)
- catechol O-methyltransferase [EC:2.1.1.6] (K00545)
- histamine N-methyltransferase [EC:2.1.1.8] (K00546)
- homocysteine S-methyltransferase [EC:2.1.1.10] (K00547)
- phosphatidyl-N-methylethanolamine N-methyltransferase [EC:2.1.1.71] (K00550)
- phosphatidylethanolamine/phosphatidyl-N-methylethanolamine N-methyltransferase [EC:2.1.1.17 2.1.1.71] (K00551)
- glycine N-methyltransferase [EC:2.1.1.20] (K00552)
- phenylethanolamine N-methyltransferase [EC:2.1.1.28] (K00553)
- tRNA (guanine37-N1)-methyltransferase [EC:2.1.1.228] (K00554)
- DNA (cytosine-5)-methyltransferase 1 [EC:2.1.1.37] (K00558)
- sterol 24-C-methyltransferase [EC:2.1.1.41] (K00559)
- 23S rRNA (adenine-N6)-dimethyltransferase [EC:2.1.1.184] (K00561)
- methyltransferase [EC:2.1.1.49 2.1.1.96] (K00562)
- 23S rRNA (guanine745-N1)-methyltransferase [EC:2.1.1.187] (K00563)
- 16S rRNA (guanine1207-N2)-methyltransferase [EC:2.1.1.172] (K00564)
- mRNA (guanine-N7-)-methyltransferase [EC:2.1.1.56] (K00565)
- 2-polyprenyl-6-hydroxyphenyl methylase / 3-demethylubiquinone-9 3-methyltransferase [EC:2.1.1.222 2.1.1.64] (K00568)
- thiopurine S-methyltransferase [EC:2.1.1.67] (K00569)
- phosphatidylethanolamine/phosphatidyl-N-methylethanolamine N-methyltransferase [EC:2.1.1.17 2.1.1.71] (K00570)
- diphthine methyl ester synthase [EC:2.1.1.314] (K00586)
- protein-S-isoprenylcysteine O-methyltransferase [EC:2.1.1.100] (K00587)
- caffeoyl-CoA O-methyltransferase [EC:2.1.1.104] (K00588)
- uroporphyrin-III C-methyltransferase [EC:2.1.1.107] (K00589)
- polyprenyldihydroxybenzoate methyltransferase / 3-demethylubiquinol 3-O-methyltransferase [EC:2.1.1.114 2.1.1.64] (K00591)
- precorrin-6B C5,15-methyltransferase / cobalt-precorrin-6B C5,C15-methyltransferase [EC:2.1.1.132 2.1.1.289 2.1.1.196] (K00595)
- tRNA N(3)-methylcytidine methyltransferase METTL6 [EC:2.1.1.-] (K00599)
- malonyl-CoA O-methyltransferase [EC:2.1.1.197] (K02169)
- cobalt-precorrin-5B (C1)-methyltransferase [EC:2.1.1.195] (K02188)
- cobalt-precorrin-6B (C15)-methyltransferase [EC:2.1.1.196] (K02191)
- precorrin-6A synthase [EC:2.1.1.152] (K02228)
- uroporphyrin-III C-methyltransferase / precorrin-2 dehydrogenase / sirohydrochlorin ferrochelatase [EC:2.1.1.107 1.3.1.76 4.99.1.4] (K02302)
- uroporphyrin-III C-methyltransferase [EC:2.1.1.107] (K02303)
- release factor glutamine methyltransferase [EC:2.1.1.297] (K02493)
- uroporphyrin-III C-methyltransferase [EC:2.1.1.107] (K02496)
- type II protein arginine methyltransferase [EC:2.1.1.320] (K02516)
- 16S rRNA (adenine1518-N6/adenine1519-N6)-dimethyltransferase [EC:2.1.1.182] (K02528)
- demethylmenaquinone methyltransferase / 2-methoxy-6-polyprenyl-1,4-benzoquinol methylase [EC:2.1.1.163 2.1.1.201] (K03183)
- precorrin-2/cobalt-factor-2 C20-methyltransferase [EC:2.1.1.130 2.1.1.151] (K03394)
- cobalt-precorrin-7 (C5)-methyltransferase [EC:2.1.1.289] (K03399)
- magnesium-protoporphyrin O-methyltransferase [EC:2.1.1.11] (K03428)
- [histone H3]-lysine9 N-methyltransferase (ecotropic virus integration site 1 protein) [EC:2.1.1.367] (K04462)
- flavonol 3-O-methyltransferase [EC:2.1.1.76] (K05279)
- putrescine N-methyltransferase [EC:2.1.1.53] (K05353)
- mRNA m6A methyltransferase catalytic subunit [EC:2.1.1.348] (K05925)
- tocopherol O-methyltransferase [EC:2.1.1.95] (K05928)
- phosphoethanolamine N-methyltransferase [EC:2.1.1.103] (K05929)
- type I protein arginine methyltransferase [EC:2.1.1.319] (K05931)
- precorrin-3B C17-methyltransferase / cobalt-factor III methyltransferase [EC:2.1.1.131 2.1.1.272] (K05934)
- precorrin-4/cobalt-precorrin-4 C11-methyltransferase [EC:2.1.1.133 2.1.1.271] (K05936)
- [histone H3]-lysine4 N-trimethyltransferase ASH1L [EC:2.1.1.354] (K06101)
- 2-methoxy-6-polyprenyl-1,4-benzoquinol methylase [EC:2.1.1.201] (K06127)
- tRNA-2-methylthio-N6-dimethylallyladenosine synthase [EC:2.8.4.3] (K06168)
- 23S rRNA (adenine1618-N6)-methyltransferase [EC:2.1.1.181] (K06970)
- ribosomal protein L3 glutamine methyltransferase [EC:2.1.1.298] (K07320)
- jasmonate O-methyltransferase [EC:2.1.1.141] (K08241)
- 24-methylenesterol C-methyltransferase [EC:2.1.1.143] (K08242)
- methionine S-methyltransferase [EC:2.1.1.12] (K08247)
- 16S rRNA (guanine966-N2)-methyltransferase [EC:2.1.1.171] (K08316)
- [histone H3]-lysine4 N-trimethyltransferase MLL1 [EC:2.1.1.354] (K09186)
- [histone H3]-lysine4 N-trimethyltransferase MLL2 [EC:2.1.1.354] (K09187)
- [histone H3]-lysine4 N-trimethyltransferase MLL3 [EC:2.1.1.354] (K09188)
- [histone H3]-lysine4 N-trimethyltransferase MLL5 [EC:2.1.1.354] (K09189)
- demethylspheroidene O-methyltransferase [EC:2.1.1.210] (K09846)
- juvenile hormone-III synthase [EC:2.1.1.325] (K10718)
- 23S rRNA (guanine1835-N2)-methyltransferase [EC:2.1.1.174] (K11391)
- [histone H3]-lysine9 N-trimethyltransferase SUV39H [EC:2.1.1.355] (K11419)
- [histone H3]-lysine9 N-trimethyltransferase EHMT [EC:2.1.1.355] (K11420)
- [histone H3]-N6,N6-dimethyl-lysine9 N-methyltransferase [EC:2.1.1.366] (K11421)
- [histone H3]-lysine4 N-trimethyltransferase SETD1 [EC:2.1.1.354] (K11422)
- [histone H3]-lysine36 N-trimethyltransferase [EC:2.1.1.359] (K11423)
- [histone H3]-lysine36 N-dimethyltransferase NSD2 [EC:2.1.1.357] (K11424)
- [histone H3]-lysine4 N-dimethyltransferase / [histone H3]-lysine27 N-dimethyltransferase [EC:2.1.1.370 2.1.1.371] (K11425)
- [histone H3]-lysine4/36 N-trimethyltransferase SMYD [EC:2.1.1.354 2.1.1.357] (K11426)
- [histone H3]-lysine79 N-trimethyltransferase [EC:2.1.1.360] (K11427)
- [histone H4]-lysine20 N-methyltransferase SETD8 [EC:2.1.1.361] (K11428)
- [histone H4]-N-methyl-L-lysine20 N-methyltransferase [EC:2.1.1.362] (K11429)
- [histone H3]-lysine27 N-trimethyltransferase EZH2 [EC:2.1.1.356] (K11430)
- [histone H3]-lysine4 N-methyltransferase [EC:2.1.1.364] (K11431)
- [histone H3]-lysine9 N-trimethyltransferase PRDM2 [EC:2.1.1.355] (K11432)
- [histone H3]-lysine36 N-dimethyltransferase SETMAR [EC:2.1.1.357] (K11433)
- type I protein arginine methyltransferase [EC:2.1.1.319] (K11434)
- type I protein arginine methyltransferase [EC:2.1.1.319] (K11435)
- type I protein arginine methyltransferase [EC:2.1.1.319] (K11436)
- type I protein arginine methyltransferase [EC:2.1.1.319] (K11437)
- type III protein arginine methyltransferase [EC:2.1.1.321] (K11438)
- type I protein arginine methyltransferase [EC:2.1.1.319] (K11439)
- 23S rRNA (guanine2069-N7)-methyltransferase / 23S rRNA (guanine2445-N2)-methyltransferase [EC:2.1.1.264 2.1.1.173] (K12297)
- MPBQ/MSBQ methyltransferase [EC:2.1.1.295] (K12502)
- N-methyl-transferase [EC:2.1.1.-] (K12633)
- O-demethylpuromycin O-methyltransferase [EC:2.1.1.38] (K12635)
- anthranilate N-methyltransferase [EC:2.1.1.111] (K12643)
- 8-demethylnovobiocic acid C8-methyltransferase [EC:2.1.1.284] (K12705)
- 8-demethylnovobiocic acid synthase [EC:6.3.1.15] (K12709)
- C-methyltransferase [EC:2.1.1.-] (K12710)
- L-demethylnoviosyl transferase [EC:2.4.1.302] (K12711)
- demethyldecarbamoylnovobiocin O-methyltransferase [EC:2.1.1.285] (K12712)
- 7-methylxanthosine synthase [EC:2.1.1.158] (K12729)
- theobromine synthase [EC:2.1.1.159] (K12730)
- caffeine synthase [EC:2.1.1.160] (K12731)
- dimethylglycine N-methyltransferase [EC:2.1.1.161] (K13042)
- caffeic acid 3-O-methyltransferase / acetylserotonin O-methyltransferase [EC:2.1.1.68 2.1.1.4] (K13066)
- putative caffeoyl-CoA 3-O-methyltransferase [EC:2.1.1.-] (K13067)
- 2,4,7-trihydroxy-1,4-benzoxazin-3-one-glucoside 7-O-methyltransferase [EC:2.1.1.241] (K13230)
- 2,7,4'-trihydroxyisoflavanone 4'-O-methyltransferase / isoflavone 4'-O-methyltransferase [EC:2.1.1.212 2.1.1.46] (K13259)
- isoflavone-7-O-methyltransferase [EC:2.1.1.150] (K13262)
- flavonoid O-methyltransferase [EC:2.1.1.267] (K13272)
- dTDP-3-amino-3,6-dideoxy-alpha-D-glucopyranose N,N-dimethyltransferase [EC:2.1.1.235] (K13307)
- dTDP-3-amino-3,4,6-trideoxy-alpha-D-glucopyranose N,N-dimethyltransferase [EC:2.1.1.234] (K13311)
- NDP-4-keto-2,6-dideoxyhexose 3-C-methyltransferase [EC:2.1.1.-] (K13317)
- L-olivosyl-oleandolide 3-O-methyltransferase [EC:2.1.1.239] (K13320)
- dTDP-3-amino-2,3,6-trideoxy-4-keto-D-glucose/dTDP-3-amino-3,4,6-trideoxy-alpha-D-glucopyranose N,N-dimethyltransferase [EC:2.1.1.- 2.1.1.234] (K13326)
- dTDP-4-amino-2,3,4,6-tetradeoxy-D-glucose N,N-dimethyltransferase [EC:2.1.1.324] (K13330)
- (RS)-norcoclaurine 6-O-methyltransferase [EC:2.1.1.128] (K13383)
- (RS)-1-benzyl-1,2,3,4-tetrahydroisoquinoline N-methyltransferase [EC:2.1.1.115 2.1.1.140] (K13384)
- 3'-hydroxy-N-methyl-(S)-coclaurine 4'-O-methyltransferase [EC:2.1.1.116] (K13386)
- (R,S)-reticuline 7-O-methyltransferase [EC:2.1.1.291] (K13390)
- (S)-tetrahydroprotoberberine N-methyltransferase [EC:2.1.1.122] (K13396)
- (S)-scoulerine 9-O-methyltransferase [EC:2.1.1.117] (K13397)
- columbamine O-methyltransferase [EC:2.1.1.118] (K13398)
- precorrin-2 C20-methyltransferase / precorrin-3B C17-methyltransferase [EC:2.1.1.130 2.1.1.131] (K13540)
- cobalt-precorrin 5A hydrolase / cobalt-factor III methyltransferase / precorrin-3B C17-methyltransferase [EC:3.7.1.12 2.1.1.272 2.1.1.131] (K13541)
- uroporphyrinogen III methyltransferase / synthase [EC:2.1.1.107 4.2.1.75] (K13542)
- uroporphyrinogen III methyltransferase / synthase [EC:2.1.1.107 4.2.1.75] (K13543)
- bacteriochlorophyllide d C-20 methyltransferase [EC:2.1.1.333] (K13604)
- betaine lipid synthase (K13621)
- S-adenosylmethionine-diacylgycerolhomoserine-N-methlytransferase (K13623)
- 18S rRNA (adenine1779-N6/adenine1780-N6)-dimethyltransferase [EC:2.1.1.183] (K14191)
- C-methyltransferase [EC:2.1.1.-] (K14251)
- 4-amino-anhydrotetracycline N4-methyltransferase [EC:2.1.1.335] (K14255)
- 23S rRNA (guanine748-N1)-methyltransferase [EC:2.1.1.188] (K14336)
- erythromycin 3''-O-methyltransferase [EC:2.1.1.254] (K14369)
- avermectin B 5-O-methyltransferase [EC:2.1.1.-] (K14374)
- ribosomal protein S12 methylthiotransferase [EC:2.8.4.4] (K14441)
- cap1 methyltransferase [EC:2.1.1.57] (K14589)
- cap2 methyltransferase [EC:2.1.1.296] (K14590)
- [histone H3]-lysine4 N-trimethyltransferase MLL4 [EC:2.1.1.354] (K14959)
- tRNA (guanine37-N1)-methyltransferase [EC:2.1.1.228] (K15429)
- tRNA wybutosine-synthesizing protein 4 [EC:2.1.1.290 2.3.1.231] (K15451)
- tRNA 5-methylaminomethyl-2-thiouridine biosynthesis bifunctional protein [EC:2.1.1.61 1.5.-.-] (K15461)
- 27-O-demethylrifamycin SV methyltransferase [EC:2.1.1.315] (K15467)
- [histone H3]-lysine36 N-dimethyltransferase NSD1 [EC:2.1.1.357] (K15588)
- threonylcarbamoyladenosine tRNA methylthiotransferase [EC:2.8.4.5] (K15865)
- O-methyltransferase / aklanonic acid methyltransferase [EC:2.1.1.- 2.1.1.288] (K15942)
- carminomycin 4-O-methyltransferase [EC:2.1.1.292] (K15954)
- O-methyltransferase [EC:2.1.1.-] (K15959)
- C-methyltransferase [EC:2.1.1.-] (K15963)
- O-methyltransferase [EC:2.1.1.-] (K15971)
- demethylmacrocin O-methyltransferase [EC:2.1.1.102] (K15995)
- macrocin O-methyltransferase [EC:2.1.1.101] (K15996)
- N-methyltransferase [EC:2.1.1.-] (K16038)
- trans-resveratrol di-O-methyltransferase [EC:2.1.1.240] (K16040)
- phosphatidylethanolamine N-methyltransferase [EC:2.1.1.17] (K16369)
- methylation protein EvaC (K16437)
- (iso)eugenol O-methyltransferase [EC:2.1.1.146] (K17057)
- eugenol/chavicol O-methyltransferase [EC:2.1.1.146] (K17058)
- trans-anol O-methyltransferase [EC:2.1.1.279] (K17059)
- DNA (cytosine-5)-methyltransferase 3A [EC:2.1.1.37] (K17398)
- DNA (cytosine-5)-methyltransferase 3B [EC:2.1.1.37] (K17399)
- [histone H3]-lysine27 N-trimethyltransferase EZH1 [EC:2.1.1.356] (K17451)
- putative AdoMet-dependent methyltransferase [EC:2.1.1.-] (K17462)
- demethylsterigmatocystin 6-O-methyltransferase [EC:2.1.1.109] (K17649)
- sterigmatocystin 8-O-methyltransferase [EC:2.1.1.110] (K17650)
- cephamycin C biosynthesis protein (K18062)
- 6-hydroxytryprostatin B O-methyltransferase [EC:2.1.1.293] (K18280)
- type IV protein arginine methyltransferase [EC:2.1.1.322] (K18477)
- [histone H3]-lysine9 N-trimethyltransferase SETDB2 [EC:2.1.1.355] (K18494)
- MPBQ/MSBQ methyltransferase [EC:2.1.1.295] (K18534)
- cap2 methyltransferase [EC:2.1.1.296] (K18776)
- [cytochrome c]-lysine N-methyltransferase [EC:2.1.1.59] (K18804)
- calmodulin-lysine N-methyltransferase [EC:2.1.1.60] (K18826)
- O-antigen chain-terminating bifunctional methyltransferase/kinase [EC:2.1.1.- 2.1.1.294 2.7.1.181] (K18827)
- 4-dimethylallyltryptophan N-methyltransferase [EC:2.1.1.261] (K18884)
- glycine/sarcosine N-methyltransferase [EC:2.1.1.156] (K18896)
- sarcosine/dimethylglycine N-methyltransferase [EC:2.1.1.157] (K18897)
- L-histidine Nalpha-methyltransferase [EC:2.1.1.44] (K18911)
- 8-demethyl-8-alpha-L-rhamnosyltetracenomycin-C 2'-O-methyltransferase [EC:2.1.1.305] (K19567)
- 8-demethyl-8-(2-methoxy-alpha-L-rhamnosyl)tetracenomycin-C 3'-O-methyltransferase [EC:2.1.1.306] (K19568)
- 8-demethyl-8-(2,3-dimethoxy-alpha-L-rhamnosyl)tetracenomycin-C 4'-O-methyltransferase [EC:2.1.1.307] (K19569)
- 8-demethyl-8-(2,3,4-trimethoxy-alpha-L-rhamnosyl)tetracenomycin-C O-methyltransferase [EC:2.1.1.-] (K19570)
- type II protein arginine methyltransferase [EC:2.1.1.320] (K19737)
- carnosine N-methyltransferase [EC:2.1.1.22] (K19787)
- 3-O-methyltransferase [EC:2.1.1.-] (K19856)
- demethylrebeccamycin-D-glucose O-methyltransferase [EC:2.1.1.164] (K19889)
- O-methyltransferase StaMB [EC:2.1.1.139] (K20082)
- diphthine synthase [EC:2.1.1.98] (K20215)
- L-histidine Nalpha-methyltransferase / hercynylcysteine S-oxide synthase [EC:2.1.1.44 1.21.3.10] (K20246)
- toxoflavin synthase [EC:2.1.1.349] (K20331)
- 2,7-dihydroxy-5-methyl-1-naphthoate 7-O-methyltransferase [EC:2.1.1.303] (K20421)
- SAM-dependent 3''-N-methyltransferase [EC:2.1.1.-] (K20592)
- dTDP-3-amino-3,6-dideoxy-alpha-D-galactopyranose N,N-dimethyltransferase [EC:2.1.1.236] (K20682)
- [histone H4]-lysine20 N-methyltransferase PRDM6 [EC:2.1.1.361] (K20795)
- [histone H3]-lysine4 N-trimethyltransferase PRDM7/9 [EC:2.1.1.354] (K20796)
- lovastatin nonaketide synthase [EC:2.3.1.161] (K20981)
- lovastatin enoyl reductase [EC:2.3.1.161] (K20982)
- methyltransferase [EC:2.1.1.-] (K21192)
- orsellinic acid C2-O-methyltransferase [EC:2.1.1.-] (K21255)
- orsellinic acid C3-O-methyltransferase [EC:2.1.1.-] (K21258)
- (+)-6a-hydroxymaackiain 3-O-methyltransferase [EC:2.1.1.270] (K21513)
- mycinamicin III 3''-O-methyltransferase [EC:2.1.1.237] (K21539)
- mycinamicin VI 2''-O-methyltransferase [EC:2.1.1.238] (K21540)
- 5-hydroxyfuranocoumarin 5-O-methyltransferase [EC:2.1.1.69] (K21550)
- tryptophan 2-C-methyltransferase [EC:2.1.1.106] (K21551)
- reticuline N-methyltransferase [EC:2.1.1.337] (K21580)
- tabersonine 16-O-methyltransferase [EC:2.1.1.94] (K21895)
- 3-hydroxy-16-methoxy-2,3-dihydrotabersonine N-methyltransferase [EC:2.1.1.99] (K21896)
- 8-amino-8-demethylriboflavin N,N-dimethyltransferase [EC:2.1.1.343] (K22269)
- ornithine lipid N-methyltransferase [EC:2.1.1.344] (K22309)
- [histone H3]-lysine9 N-methyltransferase [EC:2.1.1.367] (K22410)
- carnosine N-methyltransferase [EC:2.1.1.22] (K22437)
- trans-aconitate 3-methyltransferase [EC:2.1.1.145] (K22438)
- naringenin 7-O-methyltransferase [EC:2.1.1.232] (K22440)
- (+)-O-methylkolavelool synthase [EC:2.1.1.347] (K22577)
- acetylserotonin O-methyltransferase, plant [EC:2.1.1.4] (K22588)
- [histone H3]-lysine4 N-trimethyltransferase ATXR3 [EC:2.1.1.354] (K22748)
- [histone H3]-lysine36 N-trimethyltransferase [EC:2.1.1.359] (K23700)
- glycine/sarcosine/dimethylglycine N-methyltransferase [EC:2.1.1.156 2.1.1.157] (K24071)
- [histone H3]-lysine9 N-dimethyltransferase [EC:2.1.1.368] (K24405)
- [histone H3]-lysine27 N-methyltransferase [EC:2.1.1.369] (K24406)
- [histone H4]-lysine20 N-trimethyltransferase [EC:2.1.1.372] (K24407)
- norajmaline N-methyltransferase [EC:2.1.1.392] (K27779)
- methionine S-methyltransferase [EC:2.1.1.12] (K28064)
- loganate O-methyltransferase [EC:2.1.1.50] (K28464)
- nicotinate N-methyltransferase [EC:2.1.1.7] (K28670)
